L-isoleucine Degradation (MetaCyc pathway class)

ModelSEED biochemistry holds 8 reactions in this class.

Broader classes: Proteinogenic Amino Acid Degradation; Amino Acid Degradation; Degradation/Utilization/Assimilation

Pathways whose reactions all fall in this class (2):
- L-isoleucine degradation I (6 reactions)
- L-isoleucine degradation II (3 reactions)